Automatic matches of the figure's words to Homo sapiens gene names (unchecked): TSC1, TSC2, RHEB, FOXP3

Caption: mTORis reduce the number and function of Tregs via multiple mechanisms to inhibit tumor progression. The canonical PI3K-Akt-mTORC1 signaling cascade is initiated when PI3K activates and phosphorylates downstream Akt. Activated Akt then inhibits TSC1/2, thereby lifting TSC1/2 inhibition on Rheb. The activated Rheb subsequently activates mTORC1. mTOR inhibitors regulate CD4+ T cell differentiation by inhibiting mTORC1, thereby restricting CD4+ T cell differentiation and subsequently reducing Treg populations. Additionally, mTORis inhibit mTORC1, which leads to decreased FOXP3 expression, reduced glycolysis, and enhanced fatty acid oxidation, ultimately resulting in reduced Treg populations. These Tregs promote distant tumor metastasis through increased IL-10 secretion and inhibited IL-2 production. Through this pathway of reducing Treg populations via mTORC1 inhibition, mTORis effectively inhibit tumor progression. Rheb, Ras homolog enriched in brain; Treg, regulatory T cell; CD4+ T cell, cluster of differentiation 4 T cell; Th17 T cell, T helper 17 cell; FOXP3, forkhead box P3; IL-10, interleukin 10; IL-2, interleukin 2
Paper: Impact of immunosuppressants on tumor pulmonary metastasis: new insight into transplantation for hepatocellular carcinoma. Jinyan Chen, et al. Cancer Biol Med. 2024 Nov 15;21(11). PMC11667780, F4
Pathway figure: mTORis reduce the number and function of Tregs via multiple mechanisms to inhibit tumor progression
